PDLIMs and integrin signaling pathway
PDZ and LIM Domain-Encoding Genes: Their Role in Cancer Development. Xinyuan Jiang, et al. Cancers (Basel). 2023 Oct;15(20). PMC10605254, F4

Text mining of the figure suggests these Homo sapiens genes: PDLIM2, PDLIM1, PDLIM7, PDLIM4, LMO7
